10 reactions in ModelSEED biochemistry, ordered through shared intermediates.

1. 3'-Phosphoadenylylsulfate:quercetin 3-sulfotransferase (rxn01558): Adenosine 3-5-bisphosphate + 2 H+ + Quercetin 3-sulfate => 3-phosphoadenylylsulfate + Quercetin. EC 2.8.2.25
2. 3'-Phosphoadenylylsulfate:quercetin-3,3'-bissulfate 7-sulfotransferase (rxn02354): 3-phosphoadenylylsulfate + Quercetin 3,3'-bissulfate => Adenosine 3-5-bisphosphate + 2 H+ + Quercetin 3,3',7-trissulfate. EC 2.8.2.28
3. 3'-Phosphoadenylylsulfate:quercetin-3-sulfate 3'-sulfotransferase (rxn01907): Adenosine 3-5-bisphosphate + Quercetin 3,3'-bissulfate => 3-phosphoadenylylsulfate + Quercetin 3-sulfate. EC 2.8.2.26
4. 3'-phosphoadenylyl-sulfate:quercetin-3,3'-bissulfate 7-sulfotransferase (rxn04624): 3-phosphoadenylylsulfate + Quercetin 3,4'-bissulfate => Adenosine 3-5-bisphosphate + H+ + Quercetin 3,4',7-trissulfate. EC 2.8.2.28
5. 3'-Phosphoadenylylsulfate:quercetin-3-sulfate 4'-sulfotransferase (rxn01908): Adenosine 3-5-bisphosphate + H+ + Quercetin 3,4'-bissulfate => 3-phosphoadenylylsulfate + Quercetin 3-sulfate. EC 2.8.2.27
6. RXN-10131.c (rxn20876): 3-phosphoadenylylsulfate + Quercetin 3,4',7-trissulfate => Adenosine 3-5-bisphosphate + H+ + quercetin 3, 7, 3', 4'-tetrasulfate
7. RXN-10138.c (rxn20880): Adenosine 3-5-bisphosphate + H+ + 3' methylquercetin 3-sulphate => 3-phosphoadenylylsulfate + Isorhamnetin
8. RXN-10132.c (rxn20877): 3-phosphoadenylylsulfate + Quercetin 3,3',7-trissulfate => Adenosine 3-5-bisphosphate + H+ + quercetin 3, 7, 3', 4'-tetrasulfate
9. RXN-10244.c (rxn20886): 3-phosphoadenylylsulfate + 3' methylquercetin 3-sulphate <=> Adenosine 3-5-bisphosphate + H+ + isorhamnetin 3, 4'-bisulphate
10. RXN-8262.c (rxn24726): S-Adenosyl-L-methionine + Quercetin <=> S-Adenosyl-homocysteine + 2 H+ + Isorhamnetin. EC 2.1.1.-

Name of this MetaCyc pathway: quercetin sulfate biosynthesis
Classes: Flavonol Biosynthesis; Flavonoid Biosynthesis; Phenylpropanoid Derivative Biosynthesis; Secondary Metabolite Biosynthesis
Contained in: superpathway of flavones and derivatives biosynthesis